Pathway figure: Graphical representation of the mechanism of action of bioactive compounds on the antioxidant and immune response
Paper: Exploitation of Agro-Industrial Waste as Potential Source of Bioactive Compounds for Aquaculture. Nayely Leyva-López, et al. Foods. 2020 Jul;9(7):843. PMC7404778, F2
Automatic matches of the figure's words to Homo sapiens gene names (unchecked): KEAP1, MPO, MAF, TNF, CAT

Caption: Graphical representation of the mechanism of action of bioactive compounds on the antioxidant and immune response. (a) Lipid peroxidation chain reaction, (b) antioxidant enzymes reaction, (c) Nrf2 pathway associated to the antioxidant response, and (d) NF-κB pathway associated to the immune response. Abbreviations: ARE—antioxidant response element; BCs—bioactive compounds; CAT—catalase; GPx—glutathione peroxidase; GR—glutathione reductase; GSH—glutathione; GSSG—oxidized glutathione; GST—glutathione transferase; HNE—4-hydroxynonenal; HOCl—hypochlorous acid; IFN-γ—interferon-gamma; IkB—inhibitor protein of nuclear factor kappa-light chain-enhancer of activated B cells; IKK—kinase complex; IL—interleukin; Keap1—Kelch-like ECH-associated protein 1; LOO*—lipid hydroperoxyl radical; Maf—musculoaponeurotic fibrosarcoma; MDA—malondialdehyde; MPO—myeloperoxidase; NADP+—nicotinamide adenine dinucleotide phosphate; NADPH—reduced form of NADP; NF-κB—nuclear factor kappa-light chain-enhancer of activated B cells; NOS—nitric oxide synthase; Nrf2—NF-E2-related factor 2; PUFAs—polyunsaturated fatty acids; ROO*—peroxyl radical; SOD—superoxide dismutase; TGF-β—transforming growth factor-beta; TNF-α—tumor necrosis factor-alpha.
